PFKP (Homo sapiens): relations recorded in HumanCyc
The pairs below are inferred automatically from reactions and complexes. Any citations are for those, not for the pair itself.

PFKP catalyses a step that follows the step catalysed by GNPDA1 [PMID 2960695, 4241008, 6444721, 6451249, 7825568, 8117307 and 4 more]; GNPDA2 [PMID 2960695, 4241008, 6444721, 6451249, 7825568, 8117307 and 4 more]; MPI [PMID 4241008]; PFKFB1 [PMID 2960695, 4241008, 6444721, 6451249, 7574501, 7825568 and 10 more]; PFKFB2 [PMID 4241008, 11069105]; PFKFB3 [PMID 4241008, 17499765]; PFKFB4 [PMID 4241008, 8830046]; TALDO1 [PMID 2960695, 4241008, 6444721, 6451249, 7825568, 8117307 and 3 more]; TIGAR [PMID 2960695, 4241008, 6444721, 6451249, 7574501, 7825568 and 9 more]; TKT [PMID 2960695, 4241008, 6444721, 6451249, 7825568, 8117307 and 2 more]; TKTL1 [PMID 4241008]; TKTL2 [PMID 4241008].